Pathway figure: Potential positive feedback mechanisms in breast cancer between estrogens, inflammatory cytokines, and PGE2
Paper: Synergistic Up-Regulation of Prostaglandin E Synthase Expression in Breast Cancer Cells by 17β-Estradiol and Proinflammatory Cytokines. Jonna Frasor, et al. Endocrinology. 2008 Dec;149(12):6272-6279. PMC6285349, Fig. 7
Candidate Homo sapiens genes, from OCR of the figure and alias matching: CYP19A1, RELA, NFKB1, NFKB2, REL, PTGES, RELB

Caption: Potential positive feedback mechanisms in breast cancer between estrogens, inflammatory cytokines, and PGE2. PTGES is an important enzyme that acts downstream of COX-2 in the PGE2 biosynthesis pathway. Our findings suggest the presence of a positive feedback loop between estrogens and PGE2, whereby estrogens up-regulate PTGES expression and PGE2 up-regulates aromatase expression. Our findings also suggest that proinflammatory cytokines can positively reinforce this feedback loop by enhancing both the production and action of estrogens via increasing aromatase expression and influence of the NFκB pathway on ER recruitment and activity at the PTGES gene, resulting in a synergistic up-regulation of PTGES expression. PGH2, Prostaglandin H2.
